MAP3K5 (mitogen-activated protein kinase kinase kinase 5)
Signalling relations curated in SPIKE. Organism: Homo sapiens.

Upstream: E2F1 activates (+) MAP3K5 by transcription regulation [Hershko 2006, PMID 16912047]
Upstream: DAXX activates (+) MAP3K5 by physical interaction [Chang 1998, PMID 9743501]
Upstream: TRAF2 activates (+) MAP3K5 by physical interaction [Liu 2000, PMID 10688666] [Fujino 2007, PMID 17724081] [Hoeflich 1999, PMID 10523862]
Upstream: ATM regulates (effect not stated) MAP3K5 by phosphorylation. Shelly
Upstream: TRAF6 activates (+) MAP3K5 by physical interaction [Fujino 2007, PMID 17724081]
Upstream: GLRX inhibits (-) MAP3K5 by physical interaction [Song 2002, PMID 12244106]
Upstream: TXN inhibits (-) MAP3K5 by physical interaction [Fujino 2007, PMID 17724081]
Upstream: HSP70 inhibits (-) MAP3K5 by physical interaction [Lanneau 2008, PMID 18266962]
Downstream: MAP3K5 activates (+) MKK3/6 by phosphorylation [Matsuzawa 2002, PMID 12215209]
Downstream: MAP3K5 activates (+) MKK4/7 by phosphorylation [Matsuzawa 2002, PMID 12215209]
Downstream: MAP3K5 activates (+) MAP2K3 by phosphorylation [Sayama 2001, PMID 11029458]
Interacts with: CREBBP (Y2H) [PMID 20936779]; HSPA1A (IP) [PMID 16713569]; DAXX (Y2H) [PMID 9743501, 17145710]; MAP3K6 (Y2H) [PMID 17210579]; MAP3K3 [PMID 12912994]; ARRB1 (IP) [PMID 19782076]; GSTP1 (Y2H) [PMID 16636664, 17145710]; EP300 (Y2H) [PMID 20936779]; ARRB2 [PMID 19782076]; DMD (Y2H) [PMID 20936779]; TAP1 (IP) [PMID 11495919]; APP (Y2H) [PMID 17145710]; TRAF2 (IP) [PMID 16636664, 16713569]; TNFRSF1B [PMID 12517920]; YWHAQ (Y2H) [PMID 17145710]; YWHAE (Y2H) [PMID 17145710]; YWHAZ (Y2H) [PMID 17145710]; YWHAH (Y2H) [PMID 15023544, 17145710]; ALK (Y2H) [PMID 17145710]; DAB2IP (Y2H) [PMID 12813029]; SFN (Y2H) [PMID 17145710]; PTK2B [PMID 11154276]; MAP2K7 (IP) [PMID 17110930]; MAP3K5 [PMID 9743501]; MAP3K5 [PMID 9743501]
Interacts with: MAP3K2 [PMID 12912994]